Reaction: CMP + GD1b (homo sapiens) = Ganglioside GM1 (homo sapiens) + CMP-N-acetyl-beta-neuraminate
Not balanced or not checked.
Compounds:
- CMP (MNXM1103302; chebi:60377), C9H12N3O8P, charge -2, SMILES NC1=NC(=O)N([C@@H]2O[C@H](COP(=O)([O-])[O-])[C@@H](O)[C@H]2O)C=C1
- GD1b (homo sapiens) (MNXM1103865; biggM:gd1b_hs), C67H111N4O39*, charge -2, SMILES [*]C(=O)N[C@@H](CO[C@@H]1O[C@H](CO)[C@@H](O[C@@H]2O[C@H](CO)[C@H](O[C@@H]3O[C@H](CO)[C@H](O)[C@H](O[C@@H]4O[C@H](CO)[C@H](O)[C@H](O)[C@H]4O)[C@H]3NC(C)=O)[C@H](O[C@]3(C(=O)[O-])C[C@H](O)[C@@H](NC(C)=O)[C@H]([C@H](O)[C@@H](CO)O[C@]4(C(=O)[O-])C[C@H](O)[C@@H](NC(C)=O)[C@H]([C@H](O)[C@H](O)CO)O4)O3)[C@H]2O)[C@H](O)[C@H]1O)[C@H](O)/C=C/CCCCCCCCCCCCC
- Ganglioside GM1 (homo sapiens) (MNXM1103858; biggM:gm1_hs), C56H95N3O31*, charge -1, SMILES [*]C(=O)N[C@@H](CO[C@@H]1O[C@H](CO)[C@@H](O[C@@H]2O[C@H](CO)[C@H](O[C@@H]3O[C@H](CO)[C@H](O)[C@H](O[C@@H]4O[C@H](CO)[C@H](O)[C@H](O)[C@H]4O)[C@H]3NC(C)=O)[C@H](O[C@]3(C(=O)[O-])C[C@H](O)[C@@H](NC(C)=O)[C@H]([C@H](O)[C@H](O)CO)O3)[C@H]2O)[C@H](O)[C@H]1O)[C@H](O)/C=C/CCCCCCCCCCCCC
- CMP-N-acetyl-beta-neuraminate (MNXM1103953; chebi:57812), C20H29N4O16P, charge -2, SMILES CC(=O)N[C@H]1[C@H]([C@H](O)[C@H](O)CO)O[C@](OP(=O)([O-])OC[C@H]2O[C@@H](N3C=CC(N)=NC3=O)[C@H](O)[C@@H]2O)(C(=O)[O-])C[C@@H]1O

The same reaction in each source database:
- BiGG: CMP C9H12N3O8P + H+ + GD1b (homo sapiens) = CMP-N-acetylneuraminate + Ganglioside GM1 (homo sapiens)

Names: Alpha-N-Acetylneuraminate Alpha-2, 8-Sialyltransferase

Source identifiers: BiGG HMR_0852
MetaNetX MNXR189991
